Equation: tRNA(Cys) + L-cysteine + ATP = L-cysteinyl-tRNA(Cys) + AMP + diphosphate
Left side:
- tRNA(Cys): GENERIC:9661; reactive part AMP 3'-end residue (CHEBI:78442)
- L-cysteine [L-cysteine zwitterion]: CHEBI:35235; formula C3H7NO2S, charge 0; SMILES [NH3+][C@@H](CS)C(=O)[O-]
- ATP [ATP(4−)]: CHEBI:30616; formula C10H12N5O13P3, charge -4; SMILES Nc1ncnc2c1ncn2[C@@H]1O[C@H](COP(=O)([O-])OP(=O)([O-])OP(=O)([O-])[O-])[C@@H](O)[C@H]1O
Right side:
- L-cysteinyl-tRNA(Cys): GENERIC:9679; reactive part 3'-(L-cysteinyl)adenylyl group (CHEBI:78517)
- AMP [adenosine 5'-monophosphate(2−)]: CHEBI:456215; formula C10H12N5O7P, charge -2; SMILES Nc1ncnc2c1ncn2[C@@H]1O[C@H](COP(=O)([O-])[O-])[C@@H](O)[C@H]1O
- diphosphate [diphosphate(3−)]: CHEBI:33019; formula HO7P2, charge -3; SMILES O=P([O-])([O-])OP(=O)([O-])O
Reaction SMILES (left to right): *P(=O)([O-])OC[C@H]1O[C@@H](N2C=NC3=C(N)N=CN=C32)[C@H](O)[C@@H]1O.[NH3+][C@@H](CS)C(=O)[O-].NC1=NC=NC2=C1N=CN2[C@@H]1O[C@H](COP(=O)([O-])OP(=O)([O-])OP(=O)([O-])[O-])[C@@H](O)[C@H]1O>>*P(=O)([O-])OC[C@H]1O[C@@H](N2C=NC3=C2N=CN=C3N)[C@H](O)[C@@H]1OC(=O)[C@@H]([NH3+])CS.NC1=NC=NC2=C1N=CN2[C@@H]1O[C@H](COP(=O)([O-])[O-])[C@@H](O)[C@H]1O.O=P([O-])([O-])OP(=O)([O-])O
Status: approved, chemically balanced.

- Listeria innocua serovar 6a (strain ATCC BAA-680 / CLIP 11262): cysS (Q92F36; by sequence model)
- Listeria monocytogenes serotype 4a (strain HCC23): cysS (B8DF15; by sequence model)
- Listeria monocytogenes serotype 4b (strain CLIP80459): cysS (C1KYH2; by sequence model)
- Listeria monocytogenes serotype 4b (strain F2365): cysS (Q724H3; by sequence model)
- Listeria monocytogenes serovar 1/2a (strain ATCC BAA-679 / EGD-e): cysS (Q8YAB1; by sequence model)
- Listeria welshimeri serovar 6b (strain ATCC 35897 / DSM 20650 / CCUG 15529 / CIP 8149 / NCTC 11857 / SLCC 5334 / V8): cysS (A0AF38; by sequence model)
- Lysinibacillus sphaericus (strain C3-41): cysS (B1HNM3; by sequence model)
- Macaca fascicularis (Crab-eating macaque) (Cynomolgus monkey): CARS1 (Q4R550; physiological direction left-to-right; by similarity)
- Magnetococcus marinus (strain ATCC BAA-1437 / JCM 17883 / MC-1): cysS (A0L4P8; by sequence model)
- Malacoplasma penetrans (strain HF-2) (Mycoplasma penetrans): cysS (Q8EX28; by sequence model)
- Mannheimia succiniciproducens (strain KCTC 0769BP / MBEL55E): cysS (Q65UY1; by sequence model)
- Maricaulis maris (strain MCS10) (Caulobacter maris): cysS (Q0AM03; by sequence model)
- Maridesulfovibrio salexigens (strain ATCC 14822 / DSM 2638 / NCIMB 8403 / VKM B-1763) (Desulfovibrio salexigens): cysS (C6BS23; by sequence model)
- Marinobacter nauticus (strain ATCC 700491 / DSM 11845 / VT8) (Marinobacter aquaeolei): cysS (A1U1Q7; by sequence model)
- Marinomonas sp. (strain MWYL1): cysS (A6VX53; by sequence model)
- Mesomycoplasma hyopneumoniae (strain 232) (Mycoplasma hyopneumoniae): cysS (Q5ZZP6; by sequence model)
- Mesomycoplasma hyopneumoniae (strain 7448) (Mycoplasma hyopneumoniae): cysS (Q4A786; by sequence model)
- Mesomycoplasma hyopneumoniae (strain J / ATCC 25934 / NCTC 10110) (Mycoplasma hyopneumoniae): cysS (Q4A947; by sequence model)
- Mesoplasma florum (strain ATCC 33453 / NBRC 100688 / NCTC 11704 / L1) (Acholeplasma florum): cysS (Q6F230; by sequence model)
- Mesorhizobium japonicum (strain LMG 29417 / CECT 9101 / MAFF 303099) (Mesorhizobium loti (strain MAFF 303099)): cysS (Q984X8; by sequence model)
- Metallosphaera sedula (strain ATCC 51363 / DSM 5348 / JCM 9185 / NBRC 15509 / TH2): cysS (A4YIG5; by sequence model)
- Methanococcus aeolicus (strain ATCC BAA-1280 / DSM 17508 / OCM 812 / Nankai-3): cysS (A6UWT0; by sequence model)
- Methanococcus maripaludis (strain C6 / ATCC BAA-1332): cysS (A9AAN8; by sequence model)
- Methanococcus maripaludis (strain C7 / ATCC BAA-1331): cysS (A6VG07; by sequence model)
- Methanococcus maripaludis (strain DSM 14266 / JCM 13030 / NBRC 101832 / S2 / LL): cysS (Q6LYD1; by sequence model)
- Methanococcus vannielii (strain ATCC 35089 / DSM 1224 / JCM 13029 / OCM 148 / SB): cysS (A6UP68; by sequence model)
- Methanosarcina acetivorans (strain ATCC 35395 / DSM 2834 / JCM 12185 / C2A): cysS (Q8TSP6; by sequence model)
- Methanosarcina barkeri (strain Fusaro / DSM 804): cysS (Q46BZ5; by sequence model)
- Methanosarcina mazei (strain ATCC BAA-159 / DSM 3647 / Goe1 / Go1 / JCM 11833 / OCM 88) (Methanosarcina frisia): cysS (Q8PVQ1; by sequence model)
- Methylibium petroleiphilum (strain ATCC BAA-1232 / LMG 22953 / PM1): cysS (A2SIM2; by sequence model)
- Methylobacillus flagellatus (strain ATCC 51484 / DSM 6875 / VKM B-1610 / KT): cysS (Q1H417; by sequence model)
- Methylocella silvestris (strain DSM 15510 / CIP 108128 / LMG 27833 / NCIMB 13906 / BL2): cysS (B8EMY2; by sequence model)
- Methylococcus capsulatus (strain ATCC 33009 / NCIMB 11132 / Bath): cysS (Q60BG8; by sequence model)
- Micrococcus luteus (strain ATCC 4698 / DSM 20030 / JCM 1464 / CCM 169 / CCUG 5858 / IAM 1056 / NBRC 3333 / NCIMB 9278 / NCTC 2665 / VKM Ac-2230) (Micrococcus lysodeikticus): cysS (C5C8X5; by sequence model)
- Microcystis aeruginosa (strain NIES-843 / IAM M-2473): cysS (B0JJL5; by sequence model)
- Moorella thermoacetica (strain ATCC 39073 / JCM 9320): cysS (Q2RFM3; by sequence model)
- Mus musculus (Mouse): Cars2 (Q8BYM8; physiological direction right-to-left; by similarity); Cars1 (Q9ER72; physiological direction left-to-right; by similarity)
- Mycobacterium avium (strain 104): cysS (A0QAB5; by sequence model)
- Mycobacterium bovis (strain ATCC BAA-935 / AF2122/97): cysS (P0A635)
- Mycobacterium bovis (strain BCG / Pasteur 1173P2): cysS (A1KPR6; by sequence model)
- Mycobacterium bovis (strain BCG / Tokyo 172 / ATCC 35737 / TMC 1019): cysS (C1AI39; by sequence model)
- Mycobacterium leprae (strain Br4923): cysS (B8ZUA9; by sequence model)
- Mycobacterium leprae (strain TN): cysS (P57990)
- Mycobacterium marinum (strain ATCC BAA-535 / M): cysS (B2HJ21; by sequence model)
- Mycobacterium sp. (strain JLS): cysS (A3Q6W0; by sequence model)
- Mycobacterium sp. (strain KMS): cysS (A1UMF5; by sequence model)
- Mycobacterium sp. (strain MCS): cysS (Q1B2P3; by sequence model)
- Mycobacterium tuberculosis (strain ATCC 25177 / H37Ra): cysS (A5U8Q5; by sequence model)
- Mycobacterium tuberculosis (strain ATCC 25618 / H37Rv): cysS (P9WFW1)
- Mycobacterium tuberculosis (strain CDC 1551 / Oshkosh): cysS (P9WFW0)
- Mycobacterium ulcerans (strain Agy99): cysS (A0PV27; by sequence model)
- Mycolicibacterium gilvum (strain PYR-GCK) (Mycobacterium gilvum (strain PYR-GCK)): cysS (A4T5K9; by sequence model)
- Mycolicibacterium paratuberculosis (strain ATCC BAA-968 / K-10) (Mycobacterium paratuberculosis): cysS (Q743W3; by sequence model)
- Mycolicibacterium smegmatis (strain ATCC 700084 / mc(2)155) (Mycobacterium smegmatis): cysS (A0R558; by sequence model)
- Mycolicibacterium vanbaalenii (strain DSM 7251 / JCM 13017 / BCRC 16820 / KCTC 9966 / NRRL B-24157 / PYR-1) (Mycobacterium vanbaalenii): cysS (A1TG09; by sequence model)
- Mycoplasma capricolum subsp. capricolum (strain California kid / ATCC 27343 / NCTC 10154): cysS (Q2ST11; by sequence model)
- Mycoplasma mobile (strain ATCC 43663 / 163K / NCTC 11711) (Mesomycoplasma mobile): cysS (Q6KIE2)
- Mycoplasma mycoides subsp. mycoides SC (strain CCUG 32753 / NCTC 10114 / PG1): cysS (Q6MS23; by sequence model)
- Mycoplasmoides gallisepticum (strain R(low / passage 15 / clone 2)) (Mycoplasma gallisepticum): cysS (Q7NAH7; by sequence model)
- Mycoplasmoides genitalium (strain ATCC 33530 / DSM 19775 / NCTC 10195 / G37) (Mycoplasma genitalium): cysS (P47495)
- Mycoplasmoides pneumoniae (strain ATCC 29342 / M129 / Subtype 1) (Mycoplasma pneumoniae): cysS (P75423)
- Mycoplasmopsis pulmonis (strain UAB CTIP) (Mycoplasma pulmonis): cysS (Q98R33)
- Nanoarchaeum equitans (strain Kin4-M): cysS (Q74MI1; by sequence model)
- Neisseria gonorrhoeae (strain ATCC 700825 / FA 1090): cysS (Q5F5D6; by sequence model)
- Neisseria meningitidis serogroup A / serotype 4A (strain DSM 15465 / Z2491): cysS (Q9JWJ3)
- Neisseria meningitidis serogroup B (strain ATCC BAA-335 / MC58): cysS (Q9JXE6; by sequence model)
- Nitratidesulfovibrio vulgaris (strain ATCC 29579 / DSM 644 / CCUG 34227 / NCIMB 8303 / VKM B-1760 / Hildenborough) (Desulfovibrio vulgaris): cysS (Q72BQ5; by sequence model)
- Nitratidesulfovibrio vulgaris (strain DP4) (Desulfovibrio vulgaris): cysS (A1VDQ5; by sequence model)
- Nitratidesulfovibrio vulgaris (strain DSM 19637 / Miyazaki F) (Desulfovibrio vulgaris): cysS (B8DKL0; by sequence model)
- Nitratiruptor sp. (strain SB155-2): cysS (A6Q401; by sequence model)
- Nitrobacter hamburgensis (strain DSM 10229 / NCIMB 13809 / X14): cysS (Q1QN87; by sequence model)
- Nitrobacter winogradskyi (strain ATCC 25391 / DSM 10237 / CIP 104748 / NCIMB 11846 / Nb-255): cysS (Q3STA1; by sequence model)
- Nitrosococcus oceani (strain ATCC 19707 / BCRC 17464 / JCM 30415 / NCIMB 11848 / C-107): cysS (Q3J8Y9; by sequence model)
- Nitrosomonas europaea (strain ATCC 19718 / CIP 103999 / KCTC 2705 / NBRC 14298): cysS (Q82Y45; by sequence model)
- Nitrosomonas eutropha (strain DSM 101675 / C91 / Nm57): cysS (Q0AJJ4; by sequence model)
- Nitrosospira multiformis (strain ATCC 25196 / NCIMB 11849 / C 71): cysS (Q2Y7U5; by sequence model)
- Nocardia farcinica (strain IFM 10152): cysS (Q5Z2R1; by sequence model)
- Nocardioides sp. (strain ATCC BAA-499 / JS614): cysS (A1SNY3; by sequence model)
- Nostoc sp. (strain PCC 7120 / SAG 25.82 / UTEX 2576): cysS (Q8YXW5; by sequence model)
- Novosphingobium aromaticivorans (strain ATCC 700278 / DSM 12444 / CCUG 56034 / CIP 105152 / NBRC 16084 / F199): cysS (Q2G5Q6; by sequence model)
- Oceanobacillus iheyensis (strain DSM 14371 / CIP 107618 / JCM 11309 / KCTC 3954 / HTE831): cysS (Q8ETZ9; by sequence model)
- Oenococcus oeni (strain ATCC BAA-331 / PSU-1): cysS (Q04DQ8; by sequence model)
- Oleidesulfovibrio alaskensis (strain ATCC BAA-1058 / DSM 17464 / G20) (Desulfovibrio alaskensis): cysS (Q30ZH8; by sequence model)
- Onion yellows phytoplasma (strain OY-M): cysS (Q6YR75; by sequence model)
- Opitutus terrae (strain DSM 11246 / JCM 15787 / PB90-1): cysS (B1ZSX8; by sequence model)
- Orientia tsutsugamushi (strain Boryong) (Rickettsia tsutsugamushi): cysS (A5CFB8; by sequence model)
- Orientia tsutsugamushi (strain Ikeda) (Rickettsia tsutsugamushi): cysS (B3CRX9; by sequence model)
- Oryza sativa subsp. japonica (Rice): Os09g0556500 (Q0IZQ2; curator inference)
- Paenarthrobacter aurescens (strain TC1): cysS (A1R383; by sequence model)
- Parabacteroides distasonis (strain ATCC 8503 / DSM 20701 / CIP 104284 / JCM 5825 / NCTC 11152): cysS (A6LFT6; by sequence model)
- Paraburkholderia xenovorans (strain LB400): cysS (Q13X60; by sequence model)
- Paracidovorax citrulli (strain AAC00-1) (Acidovorax citrulli): cysS (A1TPK8; by sequence model)
- Paracoccus denitrificans (strain Pd 1222): cysS (A1B9D5; by sequence model)
- Paramagnetospirillum magneticum (strain ATCC 700264 / AMB-1) (Magnetospirillum magneticum): cysS (Q2W7Y5; by sequence model)
- Parasynechococcus marenigrum (strain WH8102): cysS (Q7U8C0; by sequence model)
- Parvibaculum lavamentivorans (strain DS-1 / DSM 13023 / NCIMB 13966): cysS (A7HWJ0; by sequence model)
- Pasteurella multocida (strain Pm70): cysS (P57890)
- Pectobacterium atrosepticum (strain SCRI 1043 / ATCC BAA-672) (Erwinia carotovora subsp. atroseptica): cysS (Q6D2E4; by sequence model)
- Pectobacterium carotovorum subsp. carotovorum (strain PC1): cysS (C6DAX2; by sequence model)
- Pediococcus pentosaceus (strain ATCC 25745 / CCUG 21536 / LMG 10740 / 183-1w): cysS (Q03E41; by sequence model)
- Pelagibacter ubique (strain HTCC1062): cysS (Q4FLI7; by sequence model)
- Pelobacter propionicus (strain DSM 2379 / NBRC 103807 / OttBd1): cysS (A1AK01; by sequence model)
- Pelotomaculum thermopropionicum (strain DSM 13744 / JCM 10971 / SI): cysS (A5D5M0; by sequence model)
- Persephonella marina (strain DSM 14350 / EX-H1): cysS (C0QRE6; by sequence model)
- Petrotoga mobilis (strain DSM 10674 / SJ95): cysS (A9BGT9; by sequence model)
- Phenylobacterium zucineum (strain HLK1): cysS (B4RE90; by sequence model)
- Phocaeicola vulgatus (strain ATCC 8482 / DSM 1447 / JCM 5826 / CCUG 4940 / NBRC 14291 / NCTC 11154) (Bacteroides vulgatus): cysS (A6KZ38; by sequence model)
- Photobacterium profundum (strain SS9): cysS2 (Q6LHY2; by sequence model); cysS1 (Q6LT67; by sequence model)
- Photorhabdus laumondii subsp. laumondii (strain DSM 15139 / CIP 105565 / TT01) (Photorhabdus luminescens subsp. laumondii): cysS (Q7N0S5; by sequence model)
- Picosynechococcus sp. (strain ATCC 27264 / PCC 7002 / PR-6) (Agmenellum quadruplicatum): cysS (B1XND1; by sequence model)
- Polaromonas naphthalenivorans (strain CJ2): cysS (A1VRB4; by sequence model)
- Polaromonas sp. (strain JS666 / ATCC BAA-500): cysS (Q129L2; by sequence model)
- Polynucleobacter asymbioticus (strain DSM 18221 / CIP 109841 / QLW-P1DMWA-1) (Polynucleobacter necessarius subsp. asymbioticus): cysS (A4SX62; by sequence model)
- Polynucleobacter necessarius subsp. necessarius (strain STIR1): cysS (B1XUY8; by sequence model)
- Porphyromonas gingivalis (strain ATCC BAA-308 / W83): cysS (Q7MTR6; by sequence model)
- Prochlorococcus marinus (strain AS9601): cysS (A2BS39; by sequence model)
- Prochlorococcus marinus (strain MIT 9215): cysS (A8G5S9; by sequence model)
- Prochlorococcus marinus (strain MIT 9301): cysS (A3PDX8; by sequence model)
- Prochlorococcus marinus (strain MIT 9303): cysS (A2C808; by sequence model)
- Prochlorococcus marinus (strain MIT 9312): cysS (Q319Z9; by sequence model)
- Prochlorococcus marinus (strain MIT 9313): cysS (Q7V6K0; by sequence model)
- Prochlorococcus marinus (strain MIT 9515): cysS (A2BXK1; by sequence model)
- Prochlorococcus marinus (strain NATL1A): cysS (A2C3T6; by sequence model)
- Prochlorococcus marinus (strain NATL2A): cysS (Q46JT8; by sequence model)
- Prochlorococcus marinus (strain SARG / CCMP1375 / SS120): cysS (Q7VB63; by sequence model)
- Prochlorococcus marinus subsp. pastoris (strain CCMP1986 / NIES-2087 / MED4): cysS (Q7V0W1; by sequence model)
- Proteus mirabilis (strain HI4320): cysS (B4F1M6; by sequence model)
- Protochlamydia amoebophila (strain UWE25): cysS (Q6MBU0; by sequence model)
- Pseudarthrobacter chlorophenolicus (strain ATCC 700700 / DSM 12829 / CIP 107037 / JCM 12360 / KCTC 9906 / NCIMB 13794 / A6) (Arthrobacter chlorophenolicus): cysS (B8HCR7; by sequence model)
- Pseudoalteromonas translucida (strain TAC 125): cysS (Q3IF51; by sequence model)
- Pseudomonas aeruginosa (strain ATCC 15692 / DSM 22644 / CIP 104116 / JCM 14847 / LMG 12228 / 1C / PRS 101 / PAO1): cysS (Q9I2U7; by sequence model)
- Pseudomonas aeruginosa (strain LESB58): cysS (B7VB84; by sequence model)
- Pseudomonas aeruginosa (strain UCBPP-PA14): cysS (Q02KT6; by sequence model)
- Pseudomonas entomophila (strain DSM 28517 / CCUG 61470 / CECT 7985 / L48): cysS (Q1IBP9; by sequence model)
- Pseudomonas fluorescens (strain ATCC BAA-477 / NRRL B-23932 / Pf-5): cysS (Q4K9S1; by sequence model)
- Pseudomonas fluorescens (strain Pf0-1): cysS (Q3KA28; by sequence model)
- Pseudomonas fluorescens (strain SBW25): cysS (C3JYD3; by sequence model)
- Pseudomonas paraeruginosa (strain DSM 24068 / PA7) (Pseudomonas aeruginosa (strain PA7)): cysS (A6V727; by sequence model)
- Pseudomonas putida (strain ATCC 47054 / DSM 6125 / CFBP 8728 / NCIMB 11950 / KT2440): cysS (Q88IU4; by sequence model)
- Pseudomonas putida (strain ATCC 700007 / DSM 6899 / JCM 31910 / BCRC 17059 / LMG 24140 / F1): cysS (A5W458; by sequence model)
- Pseudomonas putida (strain GB-1): cysS (B0KUU0; by sequence model)
- Pseudomonas putida (strain W619): cysS (B1J805; by sequence model)
- Pseudomonas savastanoi pv. phaseolicola (strain 1448A / Race 6) (Pseudomonas syringae pv. phaseolicola (strain 1448A / Race 6)): cysS (Q48L06; by sequence model)
- Pseudomonas syringae pv. syringae (strain B728a): cysS (Q4ZVN9; by sequence model)
- Pseudomonas syringae pv. tomato (strain ATCC BAA-871 / DC3000): cysS (Q87YQ2; by sequence model)
- Pseudothermotoga lettingae (strain ATCC BAA-301 / DSM 14385 / NBRC 107922 / TMO) (Thermotoga lettingae): cysS (A8F596; by sequence model)
- Psychrobacter arcticus (strain DSM 17307 / VKM B-2377 / 273-4): cysS (Q4FRZ9; by sequence model)
- Psychrobacter cryohalolentis (strain ATCC BAA-1226 / DSM 17306 / VKM B-2378 / K5): cysS (Q1QC19; by sequence model)
- Psychrobacter sp. (strain PRwf-1): cysS (A5WEW9; by sequence model)
- Pyrobaculum aerophilum (strain ATCC 51768 / DSM 7523 / JCM 9630 / CIP 104966 / NBRC 100827 / IM2): cysS (Q8ZYD8; by sequence model)
- Pyrobaculum arsenaticum (strain DSM 13514 / JCM 11321 / PZ6): cysS (A4WH15; by sequence model)
- Pyrobaculum calidifontis (strain DSM 21063 / JCM 11548 / VA1): cysS (A3MS54; by sequence model)
- Pyrobaculum islandicum (strain DSM 4184 / JCM 9189 / GEO3): cysS (A1RTJ7; by sequence model)
- Pyrobaculum neutrophilum (strain DSM 2338 / JCM 9278 / NBRC 100436 / V24Sta) (Thermoproteus neutrophilus): cysS (B1YA45; by sequence model)
- Pyrococcus abyssi (strain GE5 / Orsay): cysS (Q9UYV2)
- Pyrococcus furiosus (strain ATCC 43587 / DSM 3638 / JCM 8422 / Vc1): cysS (Q8U227; by sequence model)
- Pyrococcus horikoshii (strain ATCC 700860 / DSM 12428 / JCM 9974 / NBRC 100139 / OT-3): cysS (O58370)
- Ralstonia nicotianae (strain ATCC BAA-1114 / GMI1000) (Ralstonia solanacearum): cysS (Q8Y077; by sequence model)
- Ralstonia pickettii (strain 12J): cysS (B2U9P8; by sequence model)
- Renibacterium salmoninarum (strain ATCC 33209 / DSM 20767 / JCM 11484 / NBRC 15589 / NCIMB 2235): cysS (A9WLY4; by sequence model)
- Rhizobium etli (strain ATCC 51251 / DSM 11541 / JCM 21823 / NBRC 15573 / CFN 42): cysS (Q2KAA8; by sequence model)
- Rhizobium etli (strain CIAT 652): cysS (B3PUS4; by sequence model)
- Rhizobium johnstonii (strain DSM 114642 / LMG 32736 / 3841) (Rhizobium leguminosarum bv. viciae): cysS (Q1MJ22; by sequence model)
- Rhizobium leguminosarum bv. trifolii (strain WSM2304): cysS (B5ZWB3; by sequence model)
- Rhizobium meliloti (strain 1021) (Ensifer meliloti) (Sinorhizobium meliloti): cysS (Q92R20; by sequence model)
- Rhizobium rhizogenes (strain K84 / ATCC BAA-868) (Agrobacterium radiobacter): cysS (B9JCA5; by sequence model)
- Rhodococcus jostii (strain RHA1): cysS (Q0S888; by sequence model)
- Rhodococcus opacus (strain B4): cysS (C1BAC4; by sequence model)
- Rhodopirellula baltica (strain DSM 10527 / NCIMB 13988 / SH1): cysS (Q7US70; by sequence model)
- Rhodopseudomonas palustris (strain ATCC BAA-98 / CGA009): cysS (Q6N8A7; by sequence model)
- Rhodopseudomonas palustris (strain BisA53): cysS (Q07Q42; by sequence model)
- Rhodopseudomonas palustris (strain BisB18): cysS (Q216P6; by sequence model)
- Rhodopseudomonas palustris (strain BisB5): cysS (Q139D9; by sequence model)
- Rhodopseudomonas palustris (strain HaA2): cysS (Q2IUP0; by sequence model)
- Rhodopseudomonas palustris (strain TIE-1): cysS (B3QCS4; by sequence model)
- Rhodospirillum centenum (strain ATCC 51521 / SW): cysS (B6ISG4; by sequence model)
- Rhodospirillum rubrum (strain ATCC 11170 / ATH 1.1.1 / DSM 467 / LMG 4362 / NCIMB 8255 / S1): cysS (Q2RWK2; by sequence model)
- Rickettsia africae (strain ESF-5): cysS (C3PMC1; by sequence model)
- Rickettsia akari (strain Hartford): cysS (A8GM31; by sequence model)
- Rickettsia bellii (strain OSU 85-389): cysS (A8GUK2; by sequence model)
- Rickettsia bellii (strain RML369-C): cysS (Q1RH02; by sequence model)
- Rickettsia canadensis (strain McKiel): cysS (A8EXE9; by sequence model)
- Rickettsia conorii (strain ATCC VR-613 / Malish 7): cysS (Q92JF6; by sequence model)
- Rickettsia felis (strain ATCC VR-1525 / URRWXCal2) (Rickettsia azadi): cysS (Q4UND9; by sequence model)
- Rickettsia massiliae (strain Mtu5): cysS (A8F0I8; by sequence model)
- Rickettsia peacockii (strain Rustic): cysS (C4K199; by sequence model)
- Rickettsia prowazekii (strain Madrid E): cysS (Q9ZE62)
- Rickettsia rickettsii (strain Iowa): cysS (B0BW37; by sequence model)
- Rickettsia rickettsii (strain Sheila Smith): cysS (A8GQP6; by sequence model)
- Rickettsia typhi (strain ATCC VR-144 / Wilmington): cysS (Q68XV4; by sequence model)
- Rippkaea orientalis (strain PCC 8801 / RF-1) (Cyanothece sp. (strain PCC 8801)): cysS (B7JUH4; by sequence model)
- Roseobacter denitrificans (strain ATCC 33942 / OCh 114) (Erythrobacter sp. (strain OCh 114)) (Roseobacter denitrificans): cysS (Q164A4; by sequence model)
- Rubrobacter xylanophilus (strain DSM 9941 / JCM 11954 / NBRC 16129 / PRD-1): cysS (Q1AU11; by sequence model)
- Ruegeria pomeroyi (strain ATCC 700808 / DSM 15171 / DSS-3) (Silicibacter pomeroyi): cysS (Q5LRJ6; by sequence model)
- Ruegeria sp. (strain TM1040) (Silicibacter sp.): cysS (Q1GHI0; by sequence model)
- Saccharolobus solfataricus (strain ATCC 35092 / DSM 1617 / JCM 11322 / P2) (Sulfolobus solfataricus): cysS (Q97WE6; by sequence model)
- Saccharophagus degradans (strain 2-40 / ATCC 43961 / DSM 17024): cysS (Q21JG6; by sequence model)
- Saccharopolyspora erythraea (strain ATCC 11635 / DSM 40517 / JCM 4748 / NBRC 13426 / NCIMB 8594 / NRRL 2338): cysS (A4F6W7; by sequence model)
- Salinibacter ruber (strain DSM 13855 / M31): cysS (Q2S3T5; by sequence model)
- Salmonella agona (strain SL483): cysS (B5EYD7; by sequence model)
- Salmonella arizonae (strain ATCC BAA-731 / CDC346-86 / RSK2980): cysS (A9MLA7; by sequence model)
- Salmonella choleraesuis (strain SC-B67): cysS (Q57S29; by sequence model)
- Salmonella dublin (strain CT_02021853): cysS (B5FLP7; by sequence model)
- Salmonella enteritidis PT4 (strain P125109): cysS (B5QUV0; by sequence model)
- Salmonella gallinarum (strain 287/91 / NCTC 13346): cysS (B5R6X0; by sequence model)
- Salmonella heidelberg (strain SL476): cysS (B4TA89; by sequence model)
- Salmonella newport (strain SL254): cysS (B4SXP2; by sequence model)
- Salmonella paratyphi A (strain AKU_12601): cysS (B5BCZ8; by sequence model)
- Salmonella paratyphi A (strain ATCC 9150 / SARB42): cysS (Q5PCE2; by sequence model)
- Salmonella paratyphi B (strain ATCC BAA-1250 / SPB7): cysS (A9MW31; by sequence model)
- Salmonella paratyphi C (strain RKS4594): cysS (C0PVI8; by sequence model)
- Salmonella schwarzengrund (strain CVM19633): cysS (B4TN59; by sequence model)
- Salmonella typhi: cysS (Q8Z8P6; by sequence model)
- Salmonella typhimurium (strain LT2 / SGSC1412 / ATCC 700720): cysS (Q8ZR68; by sequence model)
- Schizosaccharomyces pombe (strain 972 / ATCC 24843) (Fission yeast): SPAC29E6.06c (Q09860)
- Serratia proteamaculans (strain 568): cysS (A8GAY0; by sequence model)
- Shewanella amazonensis (strain ATCC BAA-1098 / SB2B): cysS (A1S4X2; by sequence model)
- Shewanella baltica (strain OS155 / ATCC BAA-1091): cysS (A3D302; by sequence model)
- Shewanella baltica (strain OS185): cysS (A6WLP8; by sequence model)
- Shewanella baltica (strain OS195): cysS (A9KWH4; by sequence model)
- Shewanella baltica (strain OS223): cysS (B8E5F2; by sequence model)
- Shewanella denitrificans (strain OS217 / ATCC BAA-1090 / DSM 15013): cysS (Q12L98; by sequence model)
- Shewanella frigidimarina (strain NCIMB 400): cysS (Q07ZX5; by sequence model)
- Shewanella halifaxensis (strain HAW-EB4): cysS (B0TLV2; by sequence model)
- Shewanella loihica (strain ATCC BAA-1088 / PV-4): cysS (A3QFX9; by sequence model)
- Shewanella oneidensis (strain ATCC 700550 / JCM 31522 / CIP 106686 / LMG 19005 / NCIMB 14063 / MR-1): cysS (Q8EG22; by sequence model)
- Shewanella pealeana (strain ATCC 700345 / ANG-SQ1): cysS (A8H617; by sequence model)
- Shewanella piezotolerans (strain WP3 / JCM 13877): cysS (B8CRG0; by sequence model)
- Shewanella putrefaciens (strain CN-32 / ATCC BAA-453): cysS (A4Y5H9; by sequence model)
- Shewanella sediminis (strain HAW-EB3): cysS (A8FTH6; by sequence model)
- Shewanella sp. (strain ANA-3): cysS (A0KYM2; by sequence model)
- Shewanella sp. (strain MR-4): cysS (Q0HH98; by sequence model)
- Shewanella sp. (strain MR-7): cysS (Q0HTK4; by sequence model)
- Shewanella sp. (strain W3-18-1): cysS (A1RL92; by sequence model)
- Shewanella woodyi (strain ATCC 51908 / MS32): cysS (B1KLU0; by sequence model)
- Shigella boydii serotype 18 (strain CDC 3083-94 / BS512): cysS (B2TTB3; by sequence model)
- Shigella boydii serotype 4 (strain Sb227): cysS (Q324Y3; by sequence model)
- Shigella dysenteriae serotype 1 (strain Sd197): cysS (Q32JL0; by sequence model)
- Shigella flexneri: cysS (Q83M27; by sequence model)
- Shigella flexneri serotype 5b (strain 8401): cysS (Q0T776; by sequence model)
- Shigella sonnei (strain Ss046): cysS (Q3Z4P5; by sequence model)
- Shouchella clausii (strain KSM-K16) (Alkalihalobacillus clausii): cysS (Q5WLT3; by sequence model)
- Sinorhizobium medicae (strain WSM419) (Ensifer medicae): cysS (A6U7D9; by sequence model)
- Sodalis glossinidius (strain morsitans): cysS (Q2NV45; by sequence model)
- Solibacter usitatus (strain Ellin6076): cysS (Q021Y7; by sequence model)
- Solidesulfovibrio magneticus (strain ATCC 700980 / DSM 13731 / RS-1) (Desulfovibrio magneticus): cysS (C4XSW5; by sequence model)
- Staphylococcus aureus (strain COL): cysS (Q5HIE5; by sequence model)
- Staphylococcus aureus (strain JH1): cysS (A6TZ06; by sequence model)
- Staphylococcus aureus (strain JH9): cysS (A5IQ83; by sequence model)
- Staphylococcus aureus (strain MRSA252): cysS (Q6GJD9; by sequence model)
- Staphylococcus aureus (strain MSSA476): cysS (Q6GBV8; by sequence model)
- Staphylococcus aureus (strain MW2): cysS (Q8NXY7; by sequence model)
- Staphylococcus aureus (strain Mu3 / ATCC 700698): cysS (A7WYU7; by sequence model)
- Staphylococcus aureus (strain Mu50 / ATCC 700699): cysS (Q932G0; by sequence model)
- Staphylococcus aureus (strain N315): cysS (Q99W73; by sequence model)
- Staphylococcus aureus (strain NCTC 8325 / PS 47): cysS (Q2G2M6; by sequence model)
- Staphylococcus aureus (strain Newman): cysS (A6QEI2; by sequence model)
- Staphylococcus aureus (strain USA300 / TCH1516): cysS (A8YZM7; by sequence model)
- Staphylococcus aureus (strain USA300): cysS (Q2FJB0; by sequence model)
- Staphylococcus aureus (strain bovine RF122 / ET3-1): cysS (Q2YSD1; by sequence model)
- Staphylococcus carnosus (strain TM300): cysS (B9DKW3; by sequence model)
- Staphylococcus epidermidis (strain ATCC 12228 / FDA PCI 1200): cysS (Q8CTU1; by sequence model)
- Staphylococcus epidermidis (strain ATCC 35984 / DSM 28319 / BCRC 17069 / CCUG 31568 / BM 3577 / RP62A): cysS (Q5HRM3; by sequence model)
- Staphylococcus haemolyticus (strain JCSC1435): cysS (Q4L3I9; by sequence model)
- Staphylococcus saprophyticus subsp. saprophyticus (strain ATCC 15305 / DSM 20229 / NCIMB 8711 / NCTC 7292 / S-41): cysS (Q49V39; by sequence model)
- Staphylococcus xylosus: cysS (P77986)
- Staphylothermus marinus (strain ATCC 43588 / DSM 3639 / JCM 9404 / F1): cysS (A3DLW5; by sequence model)
- Streptococcus agalactiae serotype III (strain NEM316): cysS (Q8E7F2; by sequence model)
- Streptococcus agalactiae serotype Ia (strain ATCC 27591 / A909 / CDC SS700): cysS (Q3K3G5; by sequence model)
- Streptococcus agalactiae serotype V (strain ATCC BAA-611 / 2603 V/R): cysS (Q8E1Z4; by sequence model)
- Streptococcus equi subsp. zooepidemicus (strain MGCS10565): cysS (B4U570; by sequence model)
- Streptococcus mutans serotype c (strain ATCC 700610 / UA159): cysS (Q8DWA9; by sequence model)
- Streptococcus pneumoniae (strain ATCC BAA-255 / R6): cysS (Q8DQS8; by sequence model)
- Streptococcus pneumoniae serotype 4 (strain ATCC BAA-334 / TIGR4): cysS (Q97S25; by sequence model)
- Streptococcus pyogenes serotype M1: cysS (Q99XZ9; by sequence model)
- Streptococcus pyogenes serotype M18 (strain MGAS8232): cysS (Q8NZD1; by sequence model)
- Streptococcus pyogenes serotype M28 (strain MGAS6180): cysS (Q48RA7; by sequence model)
- Streptococcus pyogenes serotype M3 (strain ATCC BAA-595 / MGAS315): cysS (P0DG32; by sequence model)
- Streptococcus pyogenes serotype M3 (strain SSI-1): cysS (P0DG33; by sequence model)
- Streptococcus pyogenes serotype M6 (strain ATCC BAA-946 / MGAS10394): cysS (Q5X9W5; by sequence model)
- Streptococcus thermophilus (strain ATCC BAA-250 / LMG 18311): cysS (Q5M6F6; by sequence model)
- Streptococcus thermophilus (strain CNRZ 1066): cysS (Q5M1W6; by sequence model)
- Streptomyces avermitilis (strain ATCC 31267 / DSM 46492 / JCM 5070 / NBRC 14893 / NCIMB 12804 / NRRL 8165 / MA-4680): cysS (Q82GD0; by sequence model)
- Streptomyces coelicolor (strain ATCC BAA-471 / A3(2) / M145): cysS (Q9L0Q6; by sequence model)
- Streptomyces griseus subsp. griseus (strain JCM 4626 / CBS 651.72 / NBRC 13350 / KCC S-0626 / ISP 5235): cysS (B1VS94; by sequence model)
- Stutzerimonas stutzeri (strain A1501) (Pseudomonas stutzeri): cysS (A4VL73; by sequence model)
- Sulfolobus acidocaldarius (strain ATCC 33909 / DSM 639 / JCM 8929 / NBRC 15157 / NCIMB 11770): cysS (Q4JCA6; by sequence model)
- Sulfurihydrogenibium sp. (strain YO3AOP1): cysS (B2V6B4; by sequence model)
- Sulfurimonas denitrificans (strain ATCC 33889 / DSM 1251) (Thiomicrospira denitrificans (strain ATCC 33889 / DSM 1251)): cysS (Q30R91; by sequence model)
- Sulfurisphaera tokodaii (strain DSM 16993 / JCM 10545 / NBRC 100140 / 7) (Sulfolobus tokodaii): cysS (Q96YC3; by sequence model)
- Sulfurovum sp. (strain NBC37-1): cysS (A6Q8G9; by sequence model)
- Symbiobacterium thermophilum (strain DSM 24528 / JCM 14929 / IAM 14863 / T): cysS (Q67JP9; by sequence model)
- Synechococcus elongatus (strain ATCC 33912 / PCC 7942 / FACHB-805) (Anacystis nidulans R2): cysS (Q31MM7; by sequence model)
- Synechococcus sp. (strain ATCC 27144 / PCC 6301 / SAUG 1402/1) (Anacystis nidulans): cysS (Q5MZA4; by sequence model)
- Synechococcus sp. (strain CC9605): cysS (Q3AI74; by sequence model)
- Synechococcus sp. (strain CC9902): cysS (Q3AZ17; by sequence model)
- Synechococcus sp. (strain JA-2-3B'a(2-13)) (Cyanobacteria bacterium Yellowstone B-Prime): cysS (Q2JKL2; by sequence model)
- Synechococcus sp. (strain JA-3-3Ab) (Cyanobacteria bacterium Yellowstone A-Prime): cysS (Q2JTF4; by sequence model)
- Synechococcus sp. (strain WH7803): cysS (A5GM79; by sequence model)
- Synechocystis sp. (strain ATCC 27184 / PCC 6803 / Kazusa): cysS (P74330)
- Syntrophobacter fumaroxidans (strain DSM 10017 / MPOB): cysS (A0LIR9; by sequence model)
- Syntrophotalea carbinolica (strain DSM 2380 / NBRC 103641 / GraBd1) (Pelobacter carbinolicus): cysS (Q3A8C9; by sequence model)
- Teredinibacter turnerae (strain ATCC 39867 / T7901): cysS (C5BI15; by sequence model)
- Thermoanaerobacter pseudethanolicus (strain ATCC 33223 / 39E) (Clostridium thermohydrosulfuricum): cysS (B0KCH9; by sequence model)
- Thermoanaerobacter sp. (strain X514): cysS (B0K5F6; by sequence model)
- Thermobifida fusca (strain YX): cysS (Q47TG4; by sequence model)
- Thermococcus gammatolerans (strain DSM 15229 / JCM 11827 / EJ3): cysS (C5A739; by sequence model)
- Thermococcus kodakarensis (strain ATCC BAA-918 / JCM 12380 / KOD1) (Pyrococcus kodakaraensis (strain KOD1)): cysS (Q5JD45; by sequence model)
- Thermococcus onnurineus (strain NA1): cysS (B6YUQ3; by sequence model)
- Thermodesulfovibrio yellowstonii (strain ATCC 51303 / DSM 11347 / YP87): cysS (B5YID4; by sequence model)
- Thermofilum pendens (strain DSM 2475 / Hrk 5): cysS (A1RYM3; by sequence model)
- Thermoplasma acidophilum (strain ATCC 25905 / DSM 1728 / JCM 9062 / NBRC 15155 / AMRC-C165): cysS (Q9HJ27; by sequence model)
- Thermoplasma volcanium (strain ATCC 51530 / DSM 4299 / JCM 9571 / NBRC 15438 / GSS1): cysS (Q978Z5; by sequence model)
- Thermosipho africanus (strain TCF52B): cysS (B7IFB7; by sequence model)
- Thermosipho melanesiensis (strain DSM 12029 / CIP 104789 / BI429): cysS (A6LJ41; by sequence model)
- Thermosynechococcus vestitus (strain NIES-2133 / IAM M-273 / BP-1): cysS (Q8DHW6; by sequence model)
- Thermotoga maritima (strain ATCC 43589 / DSM 3109 / JCM 10099 / NBRC 100826 / MSB8): cysS (Q9WZH8)
- Thermotoga neapolitana (strain ATCC 49049 / DSM 4359 / NBRC 107923 / NS-E): cysS (B9KAQ8; by sequence model)
- Thermotoga petrophila (strain ATCC BAA-488 / DSM 13995 / JCM 10881 / RKU-1): cysS (A5IJ66; by sequence model)
- Thermotoga sp. (strain RQ2): cysS (B1L7Y7; by sequence model)
- Thermus thermophilus (strain ATCC 27634 / DSM 579 / HB8): cysS (Q5SJV9; by sequence model)
- Thermus thermophilus (strain ATCC BAA-163 / DSM 7039 / HB27): cysS (Q72KB0; by sequence model)
- Thioalkalivibrio sulfidiphilus (strain HL-EbGR7): cysS (B8GNT5; by sequence model)
- Thiobacillus denitrificans (strain ATCC 25259 / T1): cysS (Q3SHN1; by sequence model)
- Tolumonas auensis (strain DSM 9187 / NBRC 110442 / TA 4): cysS (C4LG04; by sequence model)
- Treponema denticola (strain ATCC 35405 / DSM 14222 / CIP 103919 / JCM 8153 / KCTC 15104): cysS (Q73RJ6; by sequence model)
- Treponema pallidum (strain DSM 117211 / Nichols): cysS (O83129)
- Treponema pallidum subsp. pallidum (strain SS14): cysS (B2S239; by sequence model)
- Trichlorobacter lovleyi (strain ATCC BAA-1151 / DSM 17278 / SZ) (Geobacter lovleyi): cysS (B3E1P0; by sequence model)
- Trichodesmium erythraeum (strain IMS101): cysS (Q10XJ9; by sequence model)
- Trichormus variabilis (strain ATCC 29413 / PCC 7937) (Anabaena variabilis): cysS (Q3M6R3; by sequence model)
- Tropheryma whipplei (strain TW08/27) (Whipple's bacillus): cysS2 (Q83HQ8); cysS1 (Q83HS8; by sequence model)
- Tropheryma whipplei (strain Twist) (Whipple's bacillus): cysS1 (Q83GF1; by sequence model); cysS2 (Q83GH3)
- Ureaplasma parvum serovar 3 (strain ATCC 700970): cysS (Q9PR21; by sequence model)
- Variovorax paradoxus (strain S110): cysS (C5CPX0; by sequence model)
- Verminephrobacter eiseniae (strain EF01-2): cysS (A1WSL6; by sequence model)
- Vibrio atlanticus (strain LGP32) (Vibrio splendidus (strain Mel32)): cysS (B7VGZ1; by sequence model)
- Vibrio cholerae serotype O1 (strain ATCC 39315 / El Tor Inaba N16961): cysS (Q9KQZ9)
- Vibrio cholerae serotype O1 (strain ATCC 39541 / Classical Ogawa 395 / O395): cysS (A5F763; by sequence model)
- Vibrio cholerae serotype O1 (strain M66-2): cysS (C3LNF1; by sequence model)
- Vibrio parahaemolyticus serotype O3:K6 (strain RIMD 2210633): cysS (Q87QJ9; by sequence model)
- Vibrio vulnificus (strain CMCP6): cysS (Q8D8R1; by sequence model)
- Vibrio vulnificus (strain YJ016): cysS (Q7MLR5; by sequence model)
- Wigglesworthia glossinidia brevipalpis: cysS (Q8D2V9; by sequence model)
- Wolbachia pipientis subsp. Culex pipiens (strain wPip): cysS (B3CN54; by sequence model)
- Wolbachia pipientis wMel: cysS (Q73IL1; by sequence model)
- Wolbachia sp. subsp. Brugia malayi (strain TRS): cysS (Q5GRV6; by sequence model)
- Wolbachia sp. subsp. Drosophila simulans (strain wRi): cysS (C0R5B6; by sequence model)
- Wolinella succinogenes (strain ATCC 29543 / DSM 1740 / CCUG 13145 / JCM 31913 / LMG 7466 / NCTC 11488 / FDC 602W) (Vibrio succinogenes): cysS (Q7MA68; by sequence model)
- Xanthobacter versatilis: cysS (A7IPJ0; by sequence model)
- Xanthomonas campestris pv. campestris (strain 8004): cysS (Q4UVJ3; by sequence model)
- Xanthomonas campestris pv. campestris (strain ATCC 33913 / DSM 3586 / NCPPB 528 / LMG 568 / P 25): cysS (Q8P8J0; by sequence model)
- Xanthomonas citri pv. citri (strain 306): cysS (Q8PK23; by sequence model)
- Xanthomonas euvesicatoria pv. vesicatoria (strain 85-10) (Xanthomonas campestris pv. vesicatoria): cysS (Q3BSH9; by sequence model)
- Xanthomonas oryzae pv. oryzae (strain KACC10331 / KXO85): cysS (Q5GZD9; by sequence model)
- Xanthomonas oryzae pv. oryzae (strain MAFF 311018): cysS (Q2P2E8; by sequence model)
- Xenopus laevis (African clawed frog): cars2 (Q6PA41; physiological direction right-to-left; by similarity); cars1 (Q7ZWR2; physiological direction left-to-right; by similarity)
- Xenopus tropicalis (Western clawed frog) (Silurana tropicalis): cars1 (Q5M7N8; physiological direction left-to-right; by similarity); cars2 (Q6DJ95; physiological direction right-to-left; by similarity)
- Xylella fastidiosa (strain 9a5c): cysS (Q9PEN3; by sequence model)
- Xylella fastidiosa (strain Temecula1 / ATCC 700964): cysS (Q87EL7; by sequence model)
- Yersinia enterocolitica serotype O:8 / biotype 1B (strain NCTC 13174 / 8081): cysS (A1JNP9; by sequence model)
- Yersinia pestis: cysS (Q8ZCC0; by sequence model)
- Yersinia pestis (strain Pestoides F): cysS (A4TP63; by sequence model)
- Yersinia pestis bv. Antiqua (strain Angola): cysS (A9R253; by sequence model)
- Yersinia pestis bv. Antiqua (strain Antiqua): cysS (Q1C4U1; by sequence model)
- Yersinia pestis bv. Antiqua (strain Nepal516): cysS (Q1CKY1; by sequence model)
- Yersinia pseudotuberculosis serotype I (strain IP32953): cysS (Q66DK9; by sequence model)
- Yersinia pseudotuberculosis serotype IB (strain PB1/+): cysS (B2K7N2; by sequence model)
- Yersinia pseudotuberculosis serotype O:1b (strain IP 31758): cysS (A7FL46; by sequence model)
- Yersinia pseudotuberculosis serotype O:3 (strain YPIII): cysS (B1JHJ1; by sequence model)
- Zea mays (Maize): CPS1 (A0A1D6LAG9; curator inference)
- Zymomonas mobilis subsp. mobilis (strain ATCC 31821 / ZM4 / CP4): cysS (Q5NR44; by sequence model)

Literature: PMID:14262440, PMID:8916927, PMID:10860750, PMID:15489861, PMID:10966471

Enzyme classification: EC 6.1.1.16, cysteine--tRNA ligase
Gene Ontology function: GO:0004817 cysteine-tRNA ligase activity
Cross-references: EcoCyc CYSTEINE--TRNA-LIGASE-RXN; MetaCyc CYSTEINE--TRNA-LIGASE-RXN; KEGG R03650
Rhea entry RHEA:17773. (part 2 of 2)
